RHEA:11896: cholest-5-ene-3beta,7alpha-diol 3beta-dehydrogenase

Enzyme classification: EC 1.1.1.181, cholest-5-ene-3beta,7alpha-diol 3beta-dehydrogenase
Equation: 7alpha-hydroxycholesterol + NAD(+) = 7alpha-hydroxycholest-4-en-3-one + NADH + H(+)
Left side:
- 7alpha-hydroxycholesterol [7α-hydroxycholesterol]: CHEBI:17500; formula C27H46O2, charge 0; SMILES CC(C)CCC[C@@H](C)[C@H]1CC[C@H]2[C@@H]3[C@H](O)C=C4C[C@@H](O)CC[C@]4(C)[C@H]3CC[C@]12C
- NAD(+) [NAD(1−)]: CHEBI:57540; formula C21H26N7O14P2, charge -1; SMILES NC(=O)c1ccc[n+]([C@@H]2O[C@H](COP(=O)([O-])OP(=O)([O-])OC[C@H]3O[C@@H](n4cnc5c(N)ncnc54)[C@H](O)[C@@H]3O)[C@@H](O)[C@H]2O)c1
Right side:
- 7alpha-hydroxycholest-4-en-3-one [7α-hydroxycholest-4-en-3-one]: CHEBI:17899; formula C27H44O2, charge 0; SMILES CC(C)CCC[C@@H](C)[C@H]1CC[C@H]2[C@@H]3[C@H](O)CC4=CC(=O)CC[C@]4(C)[C@H]3CC[C@]12C
- NADH [NADH(2−)]: CHEBI:57945; formula C21H27N7O14P2, charge -2; SMILES NC(=O)C1=CN([C@@H]2O[C@H](COP(=O)([O-])OP(=O)([O-])OC[C@H]3O[C@@H](n4cnc5c(N)ncnc54)[C@H](O)[C@@H]3O)[C@@H](O)[C@H]2O)C=CC1
- H(+) [hydron]: CHEBI:15378; formula H, charge 1; SMILES [H+]
Reaction SMILES (left to right): [H][C@]12CC[C@@]3(C)[C@@]([H])(CC[C@]3([H])[C@H](C)CCCC(C)C)[C@]1([H])[C@H](O)/C=C1/C[C@@H](O)CC[C@@]12C.NC(=O)C1=CC=C[N+]([C@@H]2O[C@H](COP(=O)([O-])OP(=O)([O-])OC[C@H]3O[C@@H](N4C=NC5=C4N=CN=C5N)[C@H](O)[C@@H]3O)[C@@H](O)[C@H]2O)=C1>>[H][C@]12CC[C@@]3(C)[C@@]([H])(CC[C@]3([H])[C@H](C)CCCC(C)C)[C@]1([H])[C@H](O)C/C1=C/C(=O)CC[C@@]12C.NC(=O)C1=CN([C@@H]2O[C@H](COP(=O)([O-])OP(=O)([O-])OC[C@H]3O[C@@H](N4C=NC5=C4N=CN=C5N)[C@H](O)[C@@H]3O)[C@@H](O)[C@H]2O)C=CC1.[H+]
Status: approved, chemically balanced.
Gene Ontology function: GO:0047016 cholest-5-ene-3-beta,7-alpha-diol 3-beta-dehydrogenase activity
Cross-references: Reactome R-HSA-192097.3; MetaCyc 1.1.1.181-RXN; KEGG R04263
Specific form of: a secondary alcohol + NAD(+) = a ketone + NADH + H(+) (RHEA:10740)

Enzymes curated in Swiss-Prot (3 proteins, 3 organisms):
- Homo sapiens (Human): HSD3B7, 3 beta-hydroxysteroid dehydrogenase type 7 (Q9H2F3; physiological direction left-to-right; experimental; PMID:11067870)
- Mus musculus (Mouse): Hsd3b7, 3 beta-hydroxysteroid dehydrogenase type 7 (Q9EQC1; physiological direction left-to-right; experimental; PMID:11067870)
- Rattus norvegicus (Rat): Hsd3b7, 3 beta-hydroxysteroid dehydrogenase type 7 (O35048; physiological direction left-to-right; by similarity)

Literature: PMID:11067870
